MNXR96967: Cytochrome c oxidase, synechocystis (2 protons)

Reaction: 8 PMF (MNXM01) [side 1] + 4 Plastocyanin(Cu+) (MNXM145921) [side 2] + O2 (MNXM735438) [side 2] = 8 PMF (MNXM01) [side 2] + 4 Plastocyanin(Cu2+) (MNXM145922) [side 2] + 2 H2O (WATER) [side 2]
Not balanced or not checked. Transport between compartments.

The same reaction in each source database:
- BiGG CYO1b2_syn (Cytochrome c oxidase, synechocystis (2 protons)): 2 H+ [u] + 2 Plastocyanin(Cu2+) [u] + H2O H2O [u] = 4 H+ [cytosol] + 2 Plastocyanin(Cu+) [u] + 0.5 O2 O2 [u]
- BiGG CYO1b2_syn_1 (Cytochrome c oxidase, synechocystis (2 protons)): 2 H+ [lysosome] + H2O H2O [lysosome] + 2 Plastocyanin(Cu2+) [lysosome] = 4 H+ [cytosol] + 0.5 O2 O2 [lysosome] + 2 Plastocyanin(Cu+) [lysosome]
- BiGG CYO1b2pp_syn (Cytochrome c oxidase, synechocystis (2 protons periplasm)): 2 H+ [periplasm] + H2O H2O [periplasm] + 2 Plastocyanin(Cu2+) [periplasm] = 4 H+ [cytosol] + 0.5 O2 O2 [periplasm] + 2 Plastocyanin(Cu+) [periplasm]
